MNXR119568: reaction in the MetaNetX namespace

Reaction: monacolin J carboxylate + H(+) + 2-dimethylbutanoyl-S-methyl-mercaptopropanoate = methyl-mercaptopropanoate + simvastatin hydroxy acid
Mass and charge balanced.
Compounds:
- monacolin J carboxylate (MNXM145769; chebi:79035), C19H29O5, charge -1, SMILES C[C@H]1C=C2C=C[C@H](C)[C@H](CC[C@@H](O)C[C@@H](O)CC(=O)[O-])[C@H]2[C@@H](O)C1
- H(+) (MNXM1; mnx:PROTON), H, charge 1, SMILES [H+]
- 2-dimethylbutanoyl-S-methyl-mercaptopropanoate (MNXM51410; metacycM:CPD0-1720), C10H18O3S, charge 0, SMILES CCC(C)(C)C(=O)SCCC(=O)OC
- methyl-mercaptopropanoate (MNXM149110; metacycM:CPD-16950), C4H8O2S, charge 0, SMILES COC(=O)CCS
- simvastatin hydroxy acid (MNXM21754; chebi:169041), C25H40O6, charge 0, SMILES CCC(C)(C)C(=O)O[C@H]1C[C@@H](C)C=C2C=C[C@H](C)[C@H](CC[C@@H](O)C[C@@H](O)CC(=O)O)[C@H]21
EC numbers: 2.3.1

The same reaction in each source database:
- MetaCyc RXN-15722: monacolin J acid + 2-dimethylbutanoyl-S-methyl-mercaptopropanoate = simvastatin acid + methyl-mercaptopropanoate
- ModelSEED rxn44125: DMB-S-MMP + monacolin J acid = active simvastatin + methyl-mercaptopropanoate
